tph1b (ZFIN:ZDB-GENE-030805-6)
GO-CAM causal activity model. Organism: Danio rerio.

Annotated activities:
- tph1b acts causally upstream of or within regulation of hematopoietic stem cell differentiation [genetic interaction: PMID 27424782]